Organism: Chloroherpeton thalassium (strain ATCC 35110 / GB-78)

Sub-pathway: chorismate from D-erythrose 4-phosphate and phosphoenolpyruvate
Step 5 of 7: Shikimate kinase, gene aroK (Ctha_0171), UniProt B3QSZ9, EC 2.7.1.71
  shikimate + ATP = 3-phosphoshikimate + ADP + H(+) [RHEA:13121]
  Cofactors: Mg(2+)
  Location: Cytoplasm
  Evidence for the pathway: by sequence model
Step 6 of 7: 3-phosphoshikimate 1-carboxyvinyltransferase, gene aroA (Ctha_1357), UniProt B3QZC7, EC 2.5.1.19
  3-phosphoshikimate + phosphoenolpyruvate => 5-O-(1-carboxyvinyl)-3-phosphoshikimate + phosphate [RHEA:21256]
  Location: Cytoplasm
  Function: Catalyzes the transfer of the enolpyruvyl moiety of phosphoenolpyruvate (PEP) to the 5-hydroxyl of shikimate-3-phosphate (S3P) to produce enolpyruvyl shikimate-3-phosphate and inorganic phosphate.
  Evidence for the pathway: by sequence model
Step 7 of 7: Chorismate synthase, gene aroC (Ctha_2299), UniProt B3QWJ0, EC 4.2.3.5
  5-O-(1-carboxyvinyl)-3-phosphoshikimate = chorismate + phosphate [RHEA:21020]
  Cofactors: FMNH2
  Evidence for the pathway: by sequence model

Pathway: chorismate biosynthesis (metabolic intermediate biosynthesis) in Chloroherpeton thalassium (strain ATCC 35110 / GB-78).
